ARC complex
Homo sapiens, CORUM

Experiments show that the transcription coactivator ARC is required for SREBP (sterol regulatory element binding protein) control of cholesterol and lipid homeostasis. Several identical subunits appear in protein complexes like DRIP/ARC, CRSP, NAT, PC2, SMCC and Mediator, indicating that unique classes of transcription activators may share common sets or subsets of cofactors. According to authors, the ARC complex is probably identical to the DRIP complex.

Synonyms: activator-recruited cofactor
Functions: protein binding; nucleus; intracellular signal transduction; positive regulation of DNA-templated transcription
Purification: affinity chromatography technology
Reference: PMID 10235267

Subunits (15):
- MED8 (mediator complex subunit 8): Mediator of RNA polymerase II transcription subunit 8
- MED17 (mediator complex subunit 17): Mediator of RNA polymerase II transcription subunit 17
- MED4 (mediator complex subunit 4): Mediator of RNA polymerase II transcription subunit 4
- MED14 (mediator complex subunit 14): Mediator of RNA polymerase II transcription subunit 14
- MED15 (mediator complex subunit 15): Mediator of RNA polymerase II transcription subunit 15
- MED24 (mediator complex subunit 24): Mediator of RNA polymerase II transcription subunit 24
- MED13 (mediator complex subunit 13): Mediator of RNA polymerase II transcription subunit 13
- MED25 (mediator complex subunit 25): Mediator of RNA polymerase II transcription subunit 25
- MED6 (mediator complex subunit 6): Mediator of RNA polymerase II transcription subunit 6
- MED26 (mediator complex subunit 26): Mediator of RNA polymerase II transcription subunit 26
- MED12 (mediator complex subunit 12): Mediator of RNA polymerase II transcription subunit 12
- MED7 (mediator complex subunit 7): Mediator of RNA polymerase II transcription subunit 7
- ACAD8 (acyl-CoA dehydrogenase family member 8): Isobutyryl-CoA dehydrogenase, mitochondrial
- MED23 (mediator complex subunit 23): Mediator of RNA polymerase II transcription subunit 23
- MED1 (mediator complex subunit 1): Mediator of RNA polymerase II transcription subunit 1
